# References for The Calmodulin Calcium Binding Protein (Calmodulin) Family (TC 8.A.82)

An, W.F., M.R. Bowlby, M. Betty, J. Cao, H.P. Ling, G. Mendoza, J.W. Hinson, K.I. Mattsson, B.W. Strassle, J.S. Trimmer, and K.J. Rhodes. (2000). Modulation of A-type potassium channels by a family of calcium sensors. Nature 403: 553-556.
Armacki, M., G. Joodi, S.C. Nimmagadda, L. de Kimpe, G.V. Pusapati, S. Vandoninck, J. Van Lint, A. Illing, and T. Seufferlein. (2014). A novel splice variant of calcium and integrin-binding protein 1 mediates protein kinase D2-stimulated tumour growth by regulating angiogenesis. Oncogene 33: 1167-1180.
Ben-Johny, M. and D.T. Yue. (2014). Calmodulin regulation (calmodulation) of voltage-gated calcium channels. J Gen Physiol 143: 679-692.
Blank, B. and J. von Blume. (2017). Cab45-Unraveling key features of a novel secretory cargo sorter at the trans-Golgi network. Eur J. Cell Biol. [Epub: Ahead of Print]
Brand, I. and K.W. Koch. (2018). Impact of the protein myristoylation on the structure of a model cell membrane in a protein bound state. Bioelectrochemistry 124: 13-21. [Epub: Ahead of Print]
Chukai, Y., N. Furukawa, O. Kosegawa, L. Bai, E. Sugano, T. Fukuda, H. Tomita, and T. Ozaki. (2025). Mitochondrial calpain-1 truncates ATP synthase beta subunit. Biochem. Biophys. Res. Commun. 765: 151829.
Costanzi, E., A. Coletti, B. Zambelli, A. Macchiarulo, M. Bellanda, and R. Battistutta. (2021). Calmodulin binds to the STAS domain of SLC26A5 prestin with a calcium-dependent, one-lobe, binding mode. J Struct Biol 213: 107714. [Epub: Ahead of Print]
Cottle, W.T., C.H. Wallert, K.K. Anderson, M.F. Tran, C.L. Bakker, M.A. Wallert, and J.J. Provost. (2020). Calcineurin homologous protein isoform 2 supports tumor survival via the sodium hydrogen exchanger isoform 1 in non-small cell lung cancer. Tumour Biol 42: 1010428320937863.
Doyle, G.A., B.C. Reiner, R.C. Crist, A.M. Rao, N.S. Ojeah, G. Arauco-Shapiro, R.N. Levinson, L.D. Shah, M.R. Sperling, T.N. Ferraro, R.J. Buono, and W.H. Berrettini. (2021). Investigation of long interspersed element-1 retrotransposons as potential risk factors for idiopathic temporal lobe epilepsy. Epilepsia 62: 1329-1342.
Filipović, D., B. Novak, J. Xiao, Y. Yan, K. Yeoh, and C.W. Turck. (2022). Chronic Fluoxetine Treatment of Socially Isolated Rats Modulates Prefrontal Cortex Proteome. Neuroscience 501: 52-71. [Epub: Ahead of Print]
Giese, A.P.J., W.H. Weng, K.S. Kindt, H.H.V. Chang, J.S. Montgomery, E.M. Ratzan, A.J. Beirl, R.A. Rivera, J.M. Lotthammer, S. Walujkar, M.P. Foster, O.A. Zobeiri, J.R. Holt, S. Riazuddin, K.E. Cullen, M. Sotomayor, and Z.M. Ahmed. (2023). Complexes of vertebrate TMC1/2 and CIB2/3 proteins form hair-cell mechanotransduction cation channels. bioRxiv.
Glas, J., J. Landén, and K. Hedfalk. (2025). Evaluating protein complexes between human aquaporin and calmodulin using biomolecular fluorescence complementation. Sci Rep 15: 28203.
Haynes, L.P., A.V. Tepikin, and R.D. Burgoyne. (2004). Calcium-binding protein 1 is an inhibitor of agonist-evoked, inositol 1,4,5-trisphosphate-mediated calcium signaling. J. Biol. Chem. 279: 547-555.
Helassa, N., S.V. Antonyuk, L.Y. Lian, L.P. Haynes, and R.D. Burgoyne. (2017). Biophysical and functional characterization of hippocalcin mutants responsible for human dystonia. Hum Mol Genet 26: 2426-2435.
Hudlikar, R.R., D. Sargsyan, W. Li, R. Wu, M. Zheng, and A.N. Kong. (2021). Epigenomic, Transcriptomic, and Protective Effect of Carotenoid Fucoxanthin in High Glucose-Induced Oxidative Stress in Mes13 Kidney Mesangial Cells. Chem Res Toxicol. [Epub: Ahead of Print]
Jerng, H.H. and P.J. Pfaffinger. (2008). Multiple Kv channel-interacting proteins contain an N-terminal transmembrane domain that regulates Kv4 channel trafficking and gating. J. Biol. Chem. 283: 36046-36059.
Jo, D.G., J. Jang, B.J. Kim, J. Lundkvist, and Y.K. Jung. (2005). Overexpression of calsenilin enhances γ-secretase activity. Neurosci Lett 378: 59-64.
Jung, D.W., P.C. Bradshaw, M. Litsky, and D.R. Pfeiffer. (2004). Ca2+ transport in mitochondria from yeast expressing recombinant aequorin. Anal Biochem 324: 258-268.
Key, J., A.K. Mueller, S. Gispert, L. Matschke, I. Wittig, O. Corti, C. Münch, N. Decher, and G. Auburger. (2019). Ubiquitylome profiling of Parkin-null brain reveals dysregulation of calcium homeostasis factors ATP1A2, Hippocalcin and GNA11, reflected by altered firing of noradrenergic neurons. Neurobiol Dis 127: 114-130.
Kinoshita-Kawada, M., J. Tang, R. Xiao, S. Kaneko, J.K. Foskett, and M.X. Zhu. (2005). Inhibition of TRPC5 channels by Ca2+-binding protein 1 in Xenopus oocytes. Pflugers Arch 450: 345-354.
Lee, A., R.E. Westenbroek, F. Haeseleer, K. Palczewski, T. Scheuer, and W.A. Catterall. (2002). Differential modulation of Ca(v)2.1 channels by calmodulin and Ca2+-binding protein 1. Nat Neurosci 5: 210-217.
Liang, X., X. Qiu, G. Dionne, C.L. Cunningham, M.L. Pucak, G. Peng, Y.H. Kim, A. Lauer, L. Shapiro, and U. Müller. (2021). CIB2 and CIB3 are auxiliary subunits of the mechanotransduction channel of hair cells. Neuron. 109: 2131-2149.e15.
Na, T. and J.B. Peng. (2014). TRPV5: a Ca2+ channel for the fine-tuning of Ca2+ reabsorption. Handb Exp Pharmacol 222: 321-357.
Núñez, E., A. Muguruza-Montero, and A. Villarroel. (2020). Atomistic Insights of Calmodulin Gating of Complete Ion Channels. Int J Mol Sci 21:.
Ousingsawat, J., K. Talbi, H. Gómez-Martín, A. Koy, A. Fernández-Jaén, H. Tekgül, E. Serdaroğlu, R. Schreiber, J.D. Ortigoza-Escobar, and K. Kunzelmann. (2024). Broadening the clinical spectrum: molecular mechanisms and new phenotypes of ANO3-dystonia. Brain 147: 1982-1995.
Patel, K., A.P. Giese, J.M. Grossheim, R.S. Hegde, R.S. Hegde, M. Delio, J. Samanich, S. Riazuddin, G.I. Frolenkov, J. Cai, Z.M. Ahmed, and B.E. Morrow. (2015). A Novel C-Terminal CIB2 (Calcium and Integrin Binding Protein 2) Mutation Associated with Non-Syndromic Hearing Loss in a Hispanic Family. PLoS One 10: e0133082.
Peraza, D.A., P. Cercós, P. Miaja, Y.G. Merinero, L. Lagartera, P.G. Socuéllamos, C. Izquierdo García, S.A. Sánchez, A. López-Hurtado, M. Martín-Martínez, L.A. Olivos-Oré, J.R. Naranjo, A.R. Artalejo, M. Gutiérrez-Rodríguez, and C. Valenzuela. (2019). Identification of IQM-266, a Novel DREAM Ligand That Modulates K4 Currents. Front Mol Neurosci 12: 11.
Rebas, E., T. Boczek, A. Kowalski, K. Kuśmirowska, M. Lisek, and L. Zylińska. (2012). [The role of calmodulin in calcium-dependent signalling in excitable cells]. Postepy Biochem 58: 393-402.
Riazuddin, S., I.A. Belyantseva, A.P. Giese, K. Lee, A.A. Indzhykulian, S.P. Nandamuri, R. Yousaf, G.P. Sinha, S. Lee, D. Terrell, R.S. Hegde, R.A. Ali, S. Anwar, P.B. Andrade-Elizondo, A. Sirmaci, L.V. Parise, S. Basit, A. Wali, M. Ayub, M. Ansar, W. Ahmad, S.N. Khan, J. Akram, M. Tekin, S. Riazuddin, T. Cook, E.K. Buschbeck, G.I. Frolenkov, S.M. Leal, T.B. Friedman, and Z.M. Ahmed. (2012). Alterations of the CIB2 calcium- and integrin-binding protein cause Usher syndrome type 1J and nonsyndromic deafness DFNB48. Nat. Genet. 44: 1265-1271.
Seco, C.Z., A.P. Giese, S. Shafique, M. Schraders, A.M. Oonk, M. Grossheim, J. Oostrik, T. Strom, R. Hegde, E. van Wijk, G.I. Frolenkov, M. Azam, H.G. Yntema, R.H. Free, S. Riazuddin, J.B. Verheij, R.J. Admiraal, R. Qamar, Z.M. Ahmed, and H. Kremer. (2016). Novel and recurrent CIB2 variants, associated with nonsyndromic deafness, do not affect calcium buffering and localization in hair cells. Eur J Hum Genet 24: 542-549.
Tian, N.X., Y. Xu, J.Y. Yang, L. Li, X.H. Sun, Y. Wang, and Y. Zhang. (2018). KChIP3 N-Terminal 31-50 Fragment Mediates Its Association with TRPV1 and Alleviates Inflammatory Hyperalgesia in Rats. J. Neurosci. 38: 1756-1773.
Vinberg, F., I.V. Peshenko, J. Chen, A.M. Dizhoor, and V.J. Kefalov. (2018). Guanylate cyclase-activating protein 2 contributes to phototransduction and light adaptation in mouse cone photoreceptors. J. Biol. Chem. 293: 7457-7465.
Wang, H., Y. Yan, Q. Liu, Y. Huang, Y. Shen, L. Chen, Y. Chen, Q. Yang, Q. Hao, K. Wang, and J. Chai. (2007). Structural basis for modulation of Kv4 K+ channels by auxiliary KChIP subunits. Nat Neurosci 10: 32-39.
Wu, C.J., X. Li, C.L. Sommers, K. Kurima, S. Huh, G. Bugos, L. Dong, W. Li, A.J. Griffith, and L.E. Samelson. (2020). Expression of a TMC6-TMC8-CIB1 heterotrimeric complex in lymphocytes is regulated by each of the components. J. Biol. Chem. [Epub: Ahead of Print]
Yang, Y., N. Liu, Y. He, Y. Liu, L. Ge, L. Zou, S. Song, W. Xiong, and X. Liu. (2018). Improved calcium sensor GCaMP-X overcomes the calcium channel perturbations induced by the calmodulin in GCaMP. Nat Commun 9: 1504.
Zhang, C., X. Wei, G.S. Omenn, and Y. Zhang. (2018). Structure and Protein Interaction-based Gene Ontology Annotations Reveal Likely Functions of Uncharacterized Proteins on Human Chromosome 17. J Proteome Res. [Epub: Ahead of Print]
Zhou, H., K. Yu, K.L. McCoy, and A. Lee. (2005). Molecular mechanism for divergent regulation of Cav1.2 Ca2+ channels by calmodulin and Ca2+-binding protein-1. J. Biol. Chem. 280: 29612-29619.
Zhou, H., S.A. Kim, E.A. Kirk, A.L. Tippens, H. Sun, F. Haeseleer, and A. Lee. (2004). Ca2+-binding protein-1 facilitates and forms a postsynaptic complex with Cav1.2 (L-type) Ca2+ channels. J. Neurosci. 24: 4698-4708.
Zhu, L., R. Sardana, D.K. Jin, and S.D. Emr. (2020). Calcineurin-dependent regulation of endocytosis by a plasma membrane ubiquitin ligase adaptor, Rcr1. J. Cell Biol. 219:.